MNXR131743: heme oxygenase (biliverdin-producing)

Reaction: Fe(2+) + Hematobiliverdin + 3 NADP(+) + CO + 3 H2O = Hematoheme + 5 H(+) + 3 O2 + 3 NADPH
Mass and charge balanced.
Compounds:
- Fe(2+) (MNXM1370983; chebi:29033), Fe, charge 2, SMILES [Fe+2]
- Hematobiliverdin (MNXM167896; sabiorkM:28349), C33H38N4O8, charge 0, SMILES CC1=C(C=C2NC(=CC3=NC(=O)C(C(C)O)=C3C)C(C(C)O)=C2C)NC(C=C2NC(=O)C(C)=C2CCC(=O)O)=C1CCC(=O)O
- NADP(+) (MNXM5; chebi:58349), C21H25N7O17P3, charge -3, SMILES NC(=O)C1=CC=C[N+]([C@@H]2O[C@H](COP(=O)([O-])OP(=O)([O-])OC[C@H]3O[C@@H](N4C=NC5=C4N=CN=C5N)[C@H](OP(=O)([O-])[O-])[C@@H]3O)[C@@H](O)[C@H]2O)=C1
- CO (MNXM726637; chebi:17245), CO, charge 0, SMILES [C-]#[O+]
- H2O (WATER; mnx:WATER), H2O, charge 0, SMILES [H]O[H]
- Hematoheme (MNXM167897; sabiorkM:28350), C34H36FeN4O6, charge 0, SMILES CC1=C2/C=C3[N-]C(=C\C4=N/C(=C\C5=N/C(=C\C(=C1C(C)O)N2)C(C)=C5C(C)O)C(C)=C4CCC(=O)O)/C(CCC(=O)[O-])=C\3C.[Fe+2]
- H(+) (MNXM1; mnx:PROTON), H, charge 1, SMILES [H+]
- O2 (MNXM735438; chebi:15379), O2, charge 0, SMILES O=O
- NADPH (MNXM738702; chebi:57783), C21H26N7O17P3, charge -4, SMILES NC(=O)C1=CN([C@@H]2O[C@H](COP(=O)([O-])OP(=O)([O-])OC[C@H]3O[C@@H](N4C=NC5=C4N=CN=C5N)[C@H](OP(=O)([O-])[O-])[C@@H]3O)[C@@H](O)[C@H]2O)C=CC1
EC numbers: 1.14.14.18 (heme oxygenase (biliverdin-producing))

The same reaction in each source database:
- SABIO-RK 13091: 3 NADPH + 3 O2 + Hematoheme = 3 H2O + 3 NADP+ + Fe2+ + Carbon monoxide + Hematobiliverdin
